CTAP octapeptide
organism not stated, Comparative Toxicogenomics Database, MeSH C529311

Interactions in context:
- CTAP octapeptide binds to and results in decreased activity of OPRM1 protein (PMID 17687547, 19279569, 20298714)
